RHAG: pathway-derived functional interactions
Reactome functional interaction network. Organism: Homo sapiens.

RHAG is acted on by [expression control] GATA1.